Organism: Streptococcus uberis (strain ATCC BAA-854 / 0140J)

Sub-pathway: glycine from L-serine
Step 1 of 1: Serine hydroxymethyltransferase, gene glyA (SUB0874), UniProt B9DS48, EC 2.1.2.1
  (6R)-5,10-methylene-5,6,7,8-tetrahydrofolate + glycine + H2O = (6S)-5,6,7,8-tetrahydrofolate + L-serine [RHEA:15481]
  Cofactors: pyridoxal 5'-phosphate
  Location: Cytoplasm
  Function: Catalyzes the reversible interconversion of serine and glycine with tetrahydrofolate (THF) serving as the one-carbon carrier. This reaction serves as the major source of one-carbon groups required for the biosynthesis of purines, thymidylate, methionine, and other important biomolecules. Also exhibits THF-independent aldolase activity toward beta-hydroxyamino acids, producing glycine and aldehydes, via a retro-aldol mechanism.
  Evidence for the pathway: by sequence model

Pathway: glycine biosynthesis (amino-acid biosynthesis) in Streptococcus uberis (strain ATCC BAA-854 / 0140J).
